Text mining of the figure suggests these Homo sapiens genes: SETD2, CXCL8, IRF1, MAPK14, MAPK3, MAPK8, MAPK11, MAPK13, MAPK12, MAPK1, MAPK9, MAPK10, TNFRSF10B

Caption: Schema of the mechanisms behind the deactivation of the immune system (A) and the changes in the metabolism (B) caused by changes of blood transcriptome after death and subsequent postmortem cold ischemia [].
Paper: A comparison of mechanistic signaling pathway activity analysis methods. Alicia Amadoz, et al. Brief Bioinform. 2019 Sep;20(5):1655-1668. PMC6917216, F4
Pathway figure: Schema of the mechanisms behind the deactivation of the immune system (A) and the changes in the metabolism (B) caused by changes of blood transcriptome after death and subsequent postmortem cold ischemia
